Drug: Diflubenzuron
KEGG drug D07829

[Properties]
Formula: C14H9ClF2N2O2
Exact mass: 310.0321
Mol weight: 310.68

[Efficacy]
Insecticide (veterinary), Chitin synthesis inhibitor

[Comment]
Benzoyl phenylurea derivative
veterinary medicine
Same as: C14427

[Cross-references]
CAS: 35367-38-5
PubChem: 96024526
ChEBI: 34703
LigandBox: D07829
J-GLOBAL: J1.888K
